Kinetic measurements of one enzymatic reaction
Solanum lycopersicum: leucyl aminopeptidase (EC 3.4.11.1), LAPA1 (Q10712). Source: Specificity of the wound-induced leucine aminopeptidase (LAP-A) of tomato activity on dipeptide and tripeptide substrates (PMID 10672029).
  - forward direction; activated by Mn2+; rate law Michaelis-Menten; recombinant; pH 9.2, 37 °C; Km(Leu-Leu) 0.0029 ± 0.0007 M, kcat 574.8 s^-1, Vmax 0.009805 ± 0.0003383 mol s^-1 g^-1, concentration(Leu-Leu) 0.0005 to 0.008 M, concentration(Mn2+) 0.005 M

Reaction: H2O + Leu-Leu <-> 2 L-Leucine (SABIO-RK)